# small Cajal body-specific RNA 6
KEGG ortholog K27154
Symbol: SCARNA6, SCARNA5

## Functional classification
  KEGG Orthology (KO) > Brite Hierarchies > Protein families: genetic information processing > Spliceosome
  Spliceosome > Splicing related RNAs

## Genes in model organisms
  Homo sapiens (human): 124900577, SCARNA6, SCARNA5
  Mus musculus (house mouse): Scarna6, Gm25395
  Rattus norvegicus (rat): Scarna6, Scarna6l

## References
  Darzacq X et al. Cajal body-specific small nuclear RNAs: a novel class of 2'-O-methylation and pseudouridylation guide RNAs. EMBO J 21:2746-56 (2002) PMID:12032087
